Picrotoxin
Homo sapiens, Comparative Toxicogenomics Database, MeSH D010852

Interactions in context:
- delta-hexachlorocyclohexane inhibits the reaction [Picrotoxin inhibits the reaction [gamma-Aminobutyric Acid results in increased activity of [GABRA1 protein binds to GABRB3 protein binds to GABRG2 protein]]] (PMID 9316872)
- Hexachlorocyclohexane inhibits the reaction [Picrotoxin inhibits the reaction [gamma-Aminobutyric Acid results in increased activity of [GABRA1 protein binds to GABRB3 protein binds to GABRG2 protein]]] (PMID 9316872)
- Picrotoxin inhibits the reaction [1-(4-ethynylphenyl)-4-propyl-2,6,7-trioxabicyclo(2.2.2)octane binds to [GABRA1 protein binds to GABRB2 protein binds to GABRG2 protein]] (PMID 14637376)
- Picrotoxin inhibits the reaction [gamma-Aminobutyric Acid results in increased activity of [GABRA1 protein binds to GABRB3 protein binds to GABRG2 protein]] (PMID 9316872)
- Picrotoxin inhibits the reaction [tert-butylbicyclophosphorothionate binds to [GABRA1 protein binds to GABRB2 protein binds to GABRG2 protein]] (PMID 14637376)
- Picrotoxin inhibits the reaction [1-(4-ethynylphenyl)-4-propyl-2,6,7-trioxabicyclo(2.2.2)octane binds to [GABRA2 protein binds to GABRB2 protein binds to GABRG2 protein]] (PMID 14637376)
- Picrotoxin inhibits the reaction [Chloralose results in increased activity of [GABRA2 protein binds to GABRB1 protein]] (PMID 10683198)
- Picrotoxin binds to and results in decreased activity of GLRA1 protein (PMID 15081878)
